Automatic matches of the figure's words to Homo sapiens gene names (unchecked): APC, CD28, IFNG, JAK2, JAK1, STAT1, IRF1

Caption: CTLA-4 and PD-1 checkpoint inhibitor pathways. (A) CTLA-4 pathway. In this pathway strong TCR-HMC and CD28-B7 binding signals initiate the exocytosis of the CTLA-4 from the intracellular vesicles to the T cell surface. As CLTA-4 has a higher binding affinity then CD28 for B7, this results in a net negative signal that results in reduced T cell proliferation, survival and a decrease in growth cytokines such as IL-2. (B) In the PD-1/PD-L1 pathway TCR-HMC signalling up regulates both PD-1 and interferon-​γ (IFNƴ) expression. The increased of IFNƴ in the tumor microenvironment activates the signalling pathway of Janus kinase (JAK)/signal transducer and activator of transcription (STAT) which activates the transcription factor interferon regulatory factor 1 (IRF1), which in turn induces PD-L1 expression. PD-1/PD-L1 interaction results in in a net negative signal and ultimately reduced T cell survival, proliferation and cytotoxic production. Possible antibody drug targets in both pathways are indicated showing antibody-target interaction (within black boxes).
Paper: The Tumor Microenvironment Factors That Promote Resistance to Immune Checkpoint Blockade Therapy. Bonnie L. Russell, et al. Front Oncol. 2021;11:641428. PMC8276693, F2
Pathway figure: Tumor Microenvironment Factors That Promote Resistance to Immune Checkpoint Blockade Therapy
